L-proline biosynthesis in Cronobacter sakazakii (strain ATCC BAA-894) (Enterobacter sakazakii)

Class: Amino-acid biosynthesis

Sub-pathway: L-glutamate 5-semialdehyde from L-glutamate
Step 1 of 2: Glutamate 5-kinase, gene proB (ESA_03110), UniProt A7MI52, EC 2.7.2.11
  L-glutamate + ATP = L-glutamyl 5-phosphate + ADP [RHEA:14877]
  Location: Cytoplasm
  Evidence for the pathway: by sequence model
Step 2 of 2: Gamma-glutamyl phosphate reductase, gene proA (ESA_03109), UniProt A7MI49, EC 1.2.1.41
  L-glutamate 5-semialdehyde + phosphate + NADP(+) = L-glutamyl 5-phosphate + NADPH + H(+) [RHEA:19541]
  Location: Cytoplasm
  Evidence for the pathway: by sequence model
